DR1 (down-regulator of transcription 1, TBP-binding (negative cofactor 2))
Signalling relations curated in SPIKE. Organism: Homo sapiens.

Member of: ATAC-type  (complex); ATAC-(p/CAF) (complex)
Interacts with: DRAP1 (IP) [PMID 16713569]; POLE3 (IP) [PMID 16189514]; NFYC (Y2H) [PMID 20936779]; NFIL3 (IP) [PMID 16189514]; TBP (IP) [PMID 16713569]